Pathway figure: Low-intensity pulsed ultrasound stimulates proliferation of stem/progenitor cells: what we need to know to translate basic science research into clinical applications
Paper: Low-intensity pulsed ultrasound stimulates proliferation of stem/progenitor cells: what we need to know to translate basic science research into clinical applications. Yan Tan, et al. Asian J Androl. 2021 Nov-Dec;23(6):602-610. PMC8577250, F1
Possible Homo sapiens genes, matched automatically to the figure's text: MTOR, CNN2, REL, CCND1, TLR4, CCNA2, CCNE1, CCNB1
Possible Mus musculus genes, matched automatically to the figure's text: Mtor, Cnn2, ras, Rel, Ccnd1, Tlr4, Ccna2, Ccne1, Ccnb1

Caption: LIPUS acts on stem cells through several signaling pathways. LIPUS can reduce the level of YAP phosphorylation, increase the active YAP in the cell, and promote the proliferation of C2C12 cells. LIPUS can promote the transfer of YAP to the nucleus of 3T3-L1 cells, resulting in the upregulation of CCN2 in the cells and reducing the expression of PPAR genes, which hinders the generation of mature fat cells. In addition, LIPUS reduces insulin signaling pathways by inhibiting insulin receptor phosphorylation, ERK1/2, and Akt, thereby inhibiting adipocyte differentiation. LIPUS can reduce the effect of the AT1-PLCβ pathway on the NF-κB translocation in the nucleus, while increasing the expression of Piezo1, activating the NF-κB signal through the piezoelectric 1-dependent pathway, increasing the expression of RANKL, promoting bone matrix formation, and enhancing osteogenesis. LIPUS can inhibit the activation of TLR4 channels by LPS and promote the expression of cyclin and the proliferation of hADMSCs. LIPUS: low-intensity pulsed ultrasound; AT1: angiotensin II type 1; AT1R: angiotensin II receptor type 1; TLR4: toll-like receptor 4; RANKL: receptor activator of nuclear factor kappa-B ligand; IRS: insulin receptor substrate; SOS: son of sevenless; PLC: phospholipase C; DAG: diacylglycerol; PKC: protein kinase C; MYD88: myeloid differentiation primary response 88; TRIF: TIR-domain-containing adapter-inducing interferon-β; IP3: inositol trisphosphate; PI3K: phosphoinositide 3-kinases; Akt: protein kinase B; ERK: extracellular signal-regulated kinases; IKK: IκB kinase; PP2A: protein phosphatase 2; mTOR: mechanistic target of rapamycin; YAP: yes-associated protein; PPARγ: peroxisome proliferator-activated receptor gamma; CNN2: calponin 2; AP1: activator protein 1; IFR3: interferon regulatory factor 3; NF-κB: nuclear factor kappa B.
